Rhodomycin biosynthesis in Streptomyces galilaeus

Class: Antibiotic biosynthesis

Member: Aklanonic acid methyl ester cyclase AcmA, gene acma, UniProt O52646, EC 5.5.1.23
  methyl aklanonate = aklaviketone [RHEA:37879]
  Function: Involved in the biosynthesis of aklavinone which is an important precursor common to the formation of the clinically significant anthracyclines such as carminomycin, daunorubicin (daunomycin), rhodomycin, aclacinomycin T (aklavin) and aclacinomycin A (aclarubicin). These compounds are aromatic polyketide antibiotics that exhibit high cytotoxicity and are widely applied in the chemotherapy of a variety of cancers. Catalyzes the cyclization of aklanonic acid methyl ester to yield aklaviketone. It is also able to use nogalonic acid methyl ester as substrate, but produces exclusively auraviketone with C9-R stereochemistry.
